Text mining of the figure suggests these Homo sapiens genes: PTEN, NF1, EGFR, ATM, RHEB, TSC2, TSC1
Text mining of the figure suggests these Mus musculus genes: Pten, ras, Nf1, Egfr, Atm, Rheb, Tsc2, Tsc1

Caption: A network of upstream signaling pathways comprised of the oncogenes and tumor suppressors listed control the activation status of mTORC1 by regulating the TSC1-TSC2 complex. Oncogenic signaling events inhibit the TSC1-TSC2 complex to promote the accumulation of Rheb-GTP and subsequent activation of mTORC1. Reciprocally, through their inhibitory effects on oncogenic signaling, tumor suppressors in effect stimulate the TSC1-TSC2 complex to inhibit the activation of mTORC1 by Rheb. In addition to its previously defined roles in promoting protein synthesis and blocking autophagy, mTORC1 activation can drive specific metabolic processes through regulation of metabolic gene expression. These include glucose uptake and glycolysis through HIF1α and the pentose phosphate pathway and lipid biosynthesis through SREBP (see text for details).
Paper: Transcriptional Control of Cellular Metabolism by mTOR Signaling. Jessica L. Yecies, et al. Cancer Res. ;71(8):2815-2820. PMC3693464, F1
Pathway figure: Transcriptional Control of Cellular Metabolism by mTOR Signaling
